MIR4256 (Homo sapiens): relations recorded in Comparative Toxicogenomics Database

MIR4256 is affected by Lactic Acid [PMID 30851411]; herbicide [PMID 28711546].